Organism: Homo sapiens
Source: PhosphoSitePlus regulatory sites

Modified sites with a known effect (8):
- Y47 phosphorylation: SGQISNGySAVPSPG | domain 5HT_transport_N | function: activity, induced; protein stabilization | note: increases 5-HT uptake | PMID 21992875
- S48 phosphorylation: GQISNGYsAVPSPGA | domain 5HT_transport_N | function: receptor internalization, inhibited | PMID 32797733
- T81 phosphorylation: LHQGEREtWGKKVDF | domain SNF | function: protein conformation | PMID 20118234
- Y142 phosphorylation: MELALGQyHRNGCIS | domain SNF | function: activity, induced; protein stabilization | note: increases 5-HT uptake | PMID 21992875
- T276 phosphorylation: SIWKGVKtSGKVVWV | domain SNF | function: activity, induced; protein conformation | PMID 16112691; 17310063; 17913921; 35258286
- S611 phosphorylation: FKERIIKsITPETPT | function: activity, induced; molecular association, regulation | protein binding: Vimentin (disrupted) | PMID 19270731
- T613 phosphorylation: ERIIKSItPETPTEI | function: molecular association, regulation; intracellular localization | protein binding: Vimentin (disrupted) | PMID 19270731
- T616 phosphorylation: IKSITPEtPTEIPCG | function: molecular association, regulation; intracellular localization | protein binding: Vimentin (disrupted) | PMID 19270731

Protein: SLC6A4 (solute carrier family 6 member 4)
Protein type: Membrane protein, integral; Membrane protein, multi-pass; Transporter
UniProt: P31645
